RHEA:22784: phosphosulfolactate synthase

Enzyme classification: EC 4.4.1.19, phosphosulfolactate synthase
Equation: (2R)-O-phospho-3-sulfolactate = phosphoenolpyruvate + sulfite + H(+)
Participants:
- (2R)-O-phospho-3-sulfolactate [(2R)-2-O-phosphonato-3-sulfonatolactate(4−)]: CHEBI:15597; formula C3H3O9PS, charge -4; SMILES O=C([O-])[C@H](CS(=O)(=O)[O-])OP(=O)([O-])[O-]
- phosphoenolpyruvate [phosphonatoenolpyruvate]: CHEBI:58702; formula C3H2O6P, charge -3; SMILES C=C(OP(=O)([O-])[O-])C(=O)[O-]
- sulfite: CHEBI:17359; formula O3S, charge -2; SMILES O=S([O-])[O-]
- H(+) [hydron]: CHEBI:15378; formula H, charge 1; SMILES [H+]
Reaction SMILES (left to right): O=C([O-])[C@H](CS(=O)(=O)[O-])OP(=O)([O-])[O-]>>C=C(OP(=O)([O-])[O-])C(=O)[O-].O=S([O-])[O-].[H+]
Status: approved, chemically balanced.
Gene Ontology function: GO:0043817 phosphosulfolactate synthase activity
Cross-references: MetaCyc 4.4.1.19-RXN; KEGG R07476

Enzymes curated in Swiss-Prot (4 proteins, 4 organisms):
- Bacillus subtilis (strain 168): yitD, Phosphosulfolactate synthase (O06739)
- Methanocaldococcus jannaschii (strain ATCC 43067 / DSM 2661 / JAL-1 / JCM 10045 / NBRC 100440) (Methanococcus jannaschii): comA, Phosphosulfolactate synthase (Q57703)
- Methanothermobacter thermautotrophicus (strain ATCC 29096 / DSM 1053 / JCM 10044 / NBRC 100330 / Delta H) (Methanobacterium thermoautotrophicum): comA, Phosphosulfolactate synthase (O27710)
- Xanthobacter versatilis: xecG, Phosphosulfolactate synthase (Q9AF21)

Literature: PMID:11830598, PMID:12952952
